Zinc efflux and compartmentalization by the SLC30 family

Organism: Homo sapiens
Source: Reactome R-HSA-435368; GO: zinc ion transmembrane transport (GO:0071577)

The human SLC30 gene family of solute carriers is thought to participate in the homeostasis of zinc ions and facilitate zinc transport into specialized compartments of the cell such as endosomes, golgi network and synaptic vesicles. There are 10 members of this family, named ZnT1-10. ZnT4, ZnT9 and ZnT10 have no function determined as of yet (Palmiter RD and Huang L, 2004).
Evidence (PubMed): 12748859

Part of: Zinc transporters

Steps (the source gives no order):

(1) ZnT5 transports zinc into the golgi apparatus
Inputs: Zn2+ [cytosol]
Outputs: Zn2+ [Golgi lumen]
Enzyme or catalyst: ZnT5 dimer [Golgi membrane], zinc ion transmembrane transporter activity
Dimeric ZnT5/SLC30A5 mediates the transport of cytosolic Zn2+ into the lumen of the Golgi apparatus. The protein is expressed in human pancreatic beta cells and localizes with the Golgi apparatus and insulin-containing secretory granules (Bosco et al. 2010; Kambe et al. 2002; Kambe et al. 2021).
Where:
  ZnT5 dimer = complex of 2 SLC30A5
Evidence (PubMed): 21713314, 11904301, 33485965
Follows, from another pathway: SLC39A1-4 transports Zn2+ from extracellular region to cytosol (in Zinc influx into cells by the SLC39 gene family); hZIP5 mediates zinc uptake by cells (in Zinc influx into cells by the SLC39 gene family); ZIP6 and ZIP14 mediate zinc influx into cells (in Zinc influx into cells by the SLC39 gene family); ZIP7 mediates zinc efflux from the endoplasmic reticulum (in Zinc influx into cells by the SLC39 gene family); ZIP8 mediates zinc influx into cells (in Zinc influx into cells by the SLC39 gene family); hZIP10 mediates zinc influx into cells (in Zinc influx into cells by the SLC39 gene family)
Leads on, in another pathway, to: Proinsulin binds zinc and calcium forming Proinsulin:zinc:calcium (in Insulin processing)

(2) ZnT5 transports zinc into secretory granules in pancreatic beta cells
Inputs: Zn2+ [cytosol]
Outputs: Zn2+ [secretory granule lumen]
Enzyme or catalyst: SLC30A5 [secretory granule membrane], zinc ion transmembrane transporter activity
The human gene SLC30A5 encodes the zinc transporter ZnT5. This protein is widely expressed but is most abundant in pancreatic beta cells (Kambe T et al, 2002). In these cells, ZnT5 mediates the transport of zinc into secretory granules that contain insulin.
Evidence (PubMed): 11904301
Follows, from another pathway: SLC39A1-4 transports Zn2+ from extracellular region to cytosol (in Zinc influx into cells by the SLC39 gene family); hZIP5 mediates zinc uptake by cells (in Zinc influx into cells by the SLC39 gene family); ZIP6 and ZIP14 mediate zinc influx into cells (in Zinc influx into cells by the SLC39 gene family); ZIP7 mediates zinc efflux from the endoplasmic reticulum (in Zinc influx into cells by the SLC39 gene family); ZIP8 mediates zinc influx into cells (in Zinc influx into cells by the SLC39 gene family); hZIP10 mediates zinc influx into cells (in Zinc influx into cells by the SLC39 gene family)
Leads on, in another pathway, to: Insulin secretory granule translocates to cell cortex (in Insulin processing)

(3) SLC30A8 transports Zn2+ from cytosol to secretory granule
Inputs: Zn2+ [cytosol] + 2 H+ [secretory granule lumen]
Outputs: 2 H+ [cytosol] + Zn2+ [secretory granule lumen]
Enzyme or catalyst: SLC30A8 [secretory granule membrane], zinc ion transmembrane transporter activity
The human SLC30A8 gene encodes the zinc transporter ZnT8 which is specifically expressed in pancreatic beta cells (Chimienti et al. 2005). SLC30A8 utilizes the antiport of two protons to achieve electroneutral transport (Xue et al., 2020). Zinc is required for zinc-insulin crystallization within secretory vesicles of these cells. After glucose stimulation, large amounts of zinc are secreted locally in the extracellular matrix together with insulin. It has been suggested that this co-secreted zinc plays a role in islet cell paracrine and/or autocrine communication (Chimienti F et al, 2006). Loss of function mutations in SLC30A8 are strongly protective against type 2 diabetes, suggesting SLC20A8 inhibition as a therapeutic target in T2D prevention. (Flannick et al. 2014).
Evidence (PubMed): 16984975, 32723473, 16158222
Follows, from another pathway: SLC39A1-4 transports Zn2+ from extracellular region to cytosol (in Zinc influx into cells by the SLC39 gene family); hZIP5 mediates zinc uptake by cells (in Zinc influx into cells by the SLC39 gene family); ZIP6 and ZIP14 mediate zinc influx into cells (in Zinc influx into cells by the SLC39 gene family); ZIP7 mediates zinc efflux from the endoplasmic reticulum (in Zinc influx into cells by the SLC39 gene family); ZIP8 mediates zinc influx into cells (in Zinc influx into cells by the SLC39 gene family); hZIP10 mediates zinc influx into cells (in Zinc influx into cells by the SLC39 gene family)
Leads on, in another pathway, to: Insulin secretory granule translocates to cell cortex (in Insulin processing)

(4) ZnT3 transports zinc into synaptic vesicles
Inputs: Zn2+ [cytosol]
Outputs: Zn2+ [synaptic vesicle]
Enzyme or catalyst: SLC30A3-like Protein [synaptic vesicle membrane], zinc ion transmembrane transporter activity
The human gene SLC30A3 encodes zinc transporter ZnT3. Through experiments on the mouse homologue Znt3, it is thought this transporter is expressed mainly in brain and testis and mediated the accumulation of zinc into synaptic vesicles (Palmiter et al, 1996).
Where:
  SLC30A3-like Protein = any of SLC30A3, SLC30A2
Evidence (PubMed): 8962159
Follows, from another pathway: SLC39A1-4 transports Zn2+ from extracellular region to cytosol (in Zinc influx into cells by the SLC39 gene family); hZIP5 mediates zinc uptake by cells (in Zinc influx into cells by the SLC39 gene family); ZIP6 and ZIP14 mediate zinc influx into cells (in Zinc influx into cells by the SLC39 gene family); ZIP7 mediates zinc efflux from the endoplasmic reticulum (in Zinc influx into cells by the SLC39 gene family); ZIP8 mediates zinc influx into cells (in Zinc influx into cells by the SLC39 gene family); hZIP10 mediates zinc influx into cells (in Zinc influx into cells by the SLC39 gene family)

(5) ZnT2 facilitates zinc vesicular sequestration
Inputs: 2 H+ [endosome lumen] + Zn2+ [cytosol]
Outputs: Zn2+ [endosome lumen] + 2 H+ [cytosol]
Enzyme or catalyst: SLC30A2 [endosome membrane], zinc ion transmembrane transporter activity
The human gene SLC30A2 encodes zinc transporter ZnT2. Its function was first inferred from experiments using rat Znt2 (Palmiter RD et al, 1996). In 2019, Golan et al. showed in human cells that SLC30A2 uses antiport of two protons to achieve electroneutral zinc transport.
Evidence (PubMed): 8617223, 30893306
Follows, from another pathway: SLC39A1-4 transports Zn2+ from extracellular region to cytosol (in Zinc influx into cells by the SLC39 gene family); hZIP5 mediates zinc uptake by cells (in Zinc influx into cells by the SLC39 gene family); ZIP6 and ZIP14 mediate zinc influx into cells (in Zinc influx into cells by the SLC39 gene family); ZIP7 mediates zinc efflux from the endoplasmic reticulum (in Zinc influx into cells by the SLC39 gene family); ZIP8 mediates zinc influx into cells (in Zinc influx into cells by the SLC39 gene family); hZIP10 mediates zinc influx into cells (in Zinc influx into cells by the SLC39 gene family)

(6) ZnT1 mediates the efflux of zinc from the cell
Inputs: 2 H+ [extracellular region] + Zn2+ [cytosol]
Outputs: Zn2+ [extracellular region] + 2 H+ [cytosol]
Enzyme or catalyst: SLC30A1 [plasma membrane], zinc ion transmembrane transporter activity
The human gene SLC30A1 encodes the zinc transporter ZnT1. It is widely expressed throughout the body and it's expression is regulated by zinc. ZnT1 is the only member of the SLC30 gene family that is located on the plasma membrane and mediates the transport of zinc out of the cell (Devergnas S et al, 2004) using a proton antiport mechanism (Nishito & Kambe et al., 2019).
Evidence (PubMed): 15276077, 31471319
Follows, from another pathway: ZIP7 mediates zinc efflux from the endoplasmic reticulum (in Zinc influx into cells by the SLC39 gene family)

(7) ZnT8 transports zinc into the Golgi apparatus
Inputs: 2 H+ [Golgi lumen] + Zn2+ [cytosol]
Outputs: Zn2+ [Golgi lumen] + 2 H+ [cytosol]
Enzyme or catalyst: ZnT8 dimer [Golgi membrane], zinc ion transmembrane transporter activity
Dimeric ZnT8/SLC30A8 mediates the transport of cytosolic Zn2+ into the lumen of the Golgi apparatus. The protein is expressed in human pancreatic beta cells and localizes with the Golgi apparatus and insulin-containing secretory granules (Bosco et al. 2010; Chimienti et al. 2006; Kambe et al. 2021; Chimienti et al., 2004). SLC30A8 utilizes the antiport of two protons to achieve electroneutral transport (Xue et al., 2020).
Where:
  ZnT8 dimer = complex of 2 SLC30A8
Evidence (PubMed): 21713314, 16984975, 32723473, 33485965, 15331542
Follows, from another pathway: SLC39A1-4 transports Zn2+ from extracellular region to cytosol (in Zinc influx into cells by the SLC39 gene family); hZIP5 mediates zinc uptake by cells (in Zinc influx into cells by the SLC39 gene family); ZIP6 and ZIP14 mediate zinc influx into cells (in Zinc influx into cells by the SLC39 gene family); ZIP7 mediates zinc efflux from the endoplasmic reticulum (in Zinc influx into cells by the SLC39 gene family); ZIP8 mediates zinc influx into cells (in Zinc influx into cells by the SLC39 gene family); hZIP10 mediates zinc influx into cells (in Zinc influx into cells by the SLC39 gene family)
Leads on, in another pathway, to: Proinsulin binds zinc and calcium forming Proinsulin:zinc:calcium (in Insulin processing)

Participating genes (5): SLC30A1, SLC30A2, SLC30A3, SLC30A5, SLC30A8